High dietary phosphate and cancer-cell signaling [96]
Spontaneous Tumor Regression and Reversion: Insights and Associations with Reduced Dietary Phosphate. Ronald B. Brown, et al. Cancers (Basel). 2024 Jun;16(11). PMC11172109, F2

High dietary phosphate and cancer-cell signaling [96]. This flowchart shows that high dietary phosphate activates the phosphoinositide 3-kinase (PI3K)/Akt/mTOR signaling pathway while deactivating tumor suppression by PTEN and CTMP, increasing cell growth in tumorigenesis

Possible Homo sapiens genes, matched automatically to the figure's text: PIK3CA, PIK3CB, PIK3CD, PIK3CG, PIK3R3, PIK3R4, PIK3R5, PIK3R6, PIK3R1, PIK3R2, PTEN, THEM4, AKT1, AKT2, AKT3, MTOR
